DNAJC3: innate immunity interactions
Curated in InnateDB. Organism: Homo sapiens.

- DNAJC3 physically interacts with TIRAP (physical interaction). anti tag coimmunoprecipitation, kidney cell line, PMID 11526399